Curated chemical-gene interactions, Comparative Toxicogenomics Database
Organism: Musca domestica

Interactions in context:
- PARA gene mutant form results in decreased susceptibility to the compound (PMID 29183579)

Compound: ethofenprox (MeSH C076840)
